A logical model

Compartments: cytosol

Species
- MUS81: symbol S_1; initial 0; levels 0-1. * (MUS81/EME1) a heterodimer with 3' endonuclease activity
- ADD: symbol S_2; initial 0; levels 0-1. *DNA adducts
- NHEJ: symbol S_3; initial 0; levels 0-1. DNA End Joining Repair protein For more info: http://www.ncbi.nlm.nih.gov/mesh/?term=nhej
- ATM: symbol S_4; initial 0; levels 0-1. Ataxia Telangiectasia Mutated UniProt ID: Q13315 Gene Name: ATM Gene ID: 472
- XPF: symbol S_5; initial 0; levels 0-1
- FANCM: symbol S_6; initial 0; levels 0-1. *FANCM/FAAp24 protein complex
- FAcore: symbol S_7; initial 0; levels 0-1. Fanconi Anemia core complex
- RAD51: symbol S_8; initial 0; levels 0-1. *RAD51 is a downstream FA/BRCA pathway mutant cell
- ICL: symbol S_9; initial 0; levels 0-1. Interstrand cross links
- H2AX: symbol S_10; initial 0; levels 0-1. H2AX histone
- DNAPK: symbol S_11; initial 0; levels 0-1. DNA-activated protein kinase
- p53: symbol S_12; initial 0; levels 0-1. Tumor protein p53[Homo sapiens(human)]
- CHKREC: symbol S_13; initial 0; levels 0-1. Checkpoint Recovery Process
- PCNATLS: symbol S_14; initial 0; levels 0-1. Proliferation cell nuclear antigen (PCNA), translesion synthesis (TLS) PCNA (human) UniProt AccessionID: P12004
- DSB: symbol S_15; initial 0; levels 0-1. *Double-strand breaks
- ssDNARPA: symbol S_16; initial 0; levels 0-1. Single strand DNA Replication Protein A
- FANCD2I: symbol S_17; initial 0; levels 0-1
- HRR: symbol S_18; initial 0; levels 0-1. *Homologous recombination repair
- FANCD1N: symbol S_19; initial 0; levels 0-1. *FANCD1N is a downstream FA/BRCA pathway mutant cell
- ATR: symbol S_20; initial 0; levels 0-1. *Ataxia Telangiectasia and Rad3-Related checkpoint protein *ATR phosphorylates multiple FA/BRCA and FA/BRCA-associated proteins
- MRN: symbol S_21; initial 0; levels 0-1. *MRN exonuclease *MRN acts only in absence of FA/BRCA and NHEJ pathways
- CHK1: symbol S_22; initial 0; levels 0-1. Checkpoint Kinase 1- an effector kinase UniProt AccessionID: O14757 for more info:
- FAN1: symbol S_23; initial 0; levels 0-1. * 5 ' endonuclease
- BRCA1: symbol S_24; initial 0; levels 0-1. BRCA1 protein UniProt AccessionID: Q3B891
- FANCJBRCA1: symbol S_25; initial 0; levels 0-1. FANCJBRCA1 protein
- KU: symbol S_26; initial 0; levels 0-1. KU70 an NHEJ protein
- CHK2: symbol S_27; initial 0; levels 0-1. Checkpoint 2 kinase (human) UniProt AccessionID: O96017 for more info: http://www.ncbi.nlm.nih.
- USP1: symbol S_28; initial 0; levels 0-1

Logical rules
- MUS81: level 1 if S_9 = 1; otherwise 0
   inputs: ICL (activates)
   *ICL positively regulates MUS81 [1, 2]
- ADD: level 1 if S_2 = 1 and not (S_14 = 1) or S_1 = 1 and (S_5 = 1 or S_23 = 1) and not (S_14 = 1); otherwise 0
   inputs: PCNATLS (inhibits), XPF (activates), FAN1 (activates), MUS81 (activates), ADD (activates)
   ADD positively regulates ADD [1, 2, 3, 4]. MUS81 in conjunction with either FAN1 or XPF positively regulates ADD {[1] [2] [3] [4]} PCNATLS inhibits ADD [1, 2, 3, 4]
- NHEJ: level 1 if S_5 = 1 and S_15 = 1 and S_11 = 1 and not (S_25 = 1 and S_16 = 1 or S_13 = 1) or S_26 = 1 and S_15 = 1 and S_11 = 1 and not (S_4 = 1 and S_20 = 1); otherwise 0
   inputs: FANCJBRCA1 (inhibits), ssDNARPA (activates), DSB (activates), XPF (activates), KU (activates), DNAPK (activates), ATR (activates), ATM (inhibits), CHKREC (inhibits)
   DSB, DNAPK, and KU in conjunction positively regulate NHEJ [1, 2]. DSB, DNAPK, and XPF in conjunction positively regulate NHEJ [1, 2]. ATM and ATR in conjunction negatively regulate NHEJ in the presence of DSB, DNAPK, AND KU [1]. FANCJBRCA1 and ssDNARPA in conjunction negatively regulate NHEJ in the presence of DSB, DNAPK, and XPF [1]. CHKREC negatively regulates NHEJ in the presence of DSB, DNAPK, and XPF [1].
- ATM: level 1 if S_15 = 1 and not (S_13 = 1) or S_20 = 1 and not (S_13 = 1); otherwise 0
   inputs: DSB (activates), ATR (activates), CHKREC (inhibits)
   ATR positively regulates ATM [1, 2, 3]. DSB positively regulates ATM [1, 2, 3]. CHKREC negatively regulates ATM [1, 2, 3].
- XPF: level 1 if S_12 = 1 and S_1 = 1 and not (S_7 = 1 and S_23 = 1 and S_17 = 1) or S_1 = 1 and not (S_6 = 1); otherwise 0
   inputs: FAcore (inhibits), FAN1 (activates), FANCD2I (activates), p53 (activates), MUS81 (activates), FANCM (inhibits)
- FANCM: level 1 if S_9 = 1 and not (S_13 = 1); otherwise 0
   inputs: ICL (activates), CHKREC (inhibits)
   ICL positively regulates FANCM [1, 2, 3]. CHKREC negatively regulates FANCM [1, 2, 3].
- FAcore: level 1 if S_6 = 1 and (S_20 = 1 or S_4 = 1) and not (S_13 = 1); otherwise 0
   inputs: FANCM (activates), ATR (activates), CHKREC (inhibits), ATM (activates)
   FANCM in conjunction with either ATM or ATR [1, 3, 4, 5]. CHKREC negatively regulates FAcore [1, 2, 3, 4, 5].
- RAD51: level 1 if S_16 = 1 and S_19 = 1 and not (S_13 = 1); otherwise 0
   inputs: ssDNARPA (activates), FANCD1N (activates), CHKREC (inhibits)
   FANCD1N in conjunction with ssDNARPA positively regulate RAD51 [1, 2, 3, 4]. CHKREC negatively regulates RAD51 [1].
- ICL: level 1 if S_9 = 1 and not (S_15 = 1); otherwise 0
   inputs: ICL (activates), DSB (inhibits)
   ICL can activate itself, and DSB is a dominant negative regulator.
- H2AX: level 1 if S_15 = 1 and (S_11 = 1 or S_20 = 1 or S_4 = 1) and not (S_13 = 1); otherwise 0
   inputs: DSB (activates), DNAPK (activates), ATR (activates), ATM (activates), CHKREC (inhibits)
   DSB and either ATM or ATR or DNAPK activates H2AX [1, 2, 3, 4]. CHKREC negatively regulates H2AX [1, 2]
- DNAPK: level 1 if S_15 = 1 and S_26 = 1 and not (S_13 = 1); otherwise 0
   inputs: DSB (activates), KU (activates), CHKREC (inhibits)
   DSB in conjunction with KU positively regulate DNAPK [1, 2, 3, 4]. CHKREC negatively regulates DNAPK [1].
- p53: level 1 if S_20 = 1 and S_22 = 1 and not (S_13 = 1) or S_4 = 1 and S_27 = 1 and not (S_13 = 1) or S_11 = 1 and not (S_13 = 1); otherwise 0
   inputs: CHK1 (activates), DNAPK (activates), CHK2 (activates), ATR (activates), CHKREC (inhibits), ATM (activates)
- CHKREC: level 1 if S_14 = 1 and not (S_15 = 1) or S_3 = 1 and not (S_15 = 1) or S_18 = 1 and not (S_15 = 1) or not (S_14 = 1 or S_9 = 1 or S_15 = 1 or S_2 = 1 or S_18 = 1 or S_13 = 1 or S_3 = 1); otherwise 0
   inputs: PCNATLS (activates), ICL (inhibits), DSB (inhibits), ADD (inhibits), HRR (activates), CHKREC (inhibits), NHEJ (activates)
   PCNATLS or NHEJ or HRR in combination with the absence of DSB will activate CHKREC (Inferred interaction) [1]. CHKREC inactivates itself [1]. DSB negatively regulates CHKREC [1, 2, 3, 4]. ADD negatively regulates CHKREC [1]. ICL negatively regulates CHKREC [1].
- PCNATLS: level 1 if S_7 = 1 and S_2 = 1 and not (S_28 = 1 or S_23 = 1) or S_2 = 1 and not (S_28 = 1 or S_23 = 1); otherwise 0
   inputs: USP1 (inhibits), FAcore (activates), FAN1 (inhibits), ADD (activates)
   ADD positively regulates PCNATLS [1, 2, 3, 4]. ADD in conjunction with FAcore positively regulates PCNATLS [1, 2, 3, 4, 5]. FAN1 in conjunction with USP1 negatively regulates PCNATLS [1, 2, 3].
- DSB: level 1 if S_15 = 1 and not (S_18 = 1 or S_3 = 1) or S_5 = 1 and not (S_18 = 1 or S_3 = 1) or S_23 = 1 and not (S_18 = 1 or S_3 = 1); otherwise 0
   inputs: DSB (activates), XPF (activates), FAN1 (activates), HRR (inhibits), NHEJ (inhibits)
   DSB positively regulates DSB [1, 2, 3, 4]. FAN1 positively regulates DSB [1, 2, 3, 4]. XPF positively regulates DSB [1, 2, 3, 4]. HRR negatively regulates DSB [1, 2, 3, 4]. NHEJ negatively regulates DSB [1, 2, 3, 4].
- ssDNARPA: level 1 if S_15 = 1 and (S_21 = 1 or S_25 = 1 and S_17 = 1) and not (S_8 = 1 or S_26 = 1); otherwise 0
   inputs: FANCJBRCA1 (activates), DSB (activates), MRN (activates), FANCD2I (activates), KU (inhibits), RAD51 (inhibits)
   DSB with the combination of FANCD2I and FANCJBRCA1 will activate ssDNARPA [1, 2]. DSB in conjunction with MRN will positively regulate ssDNARPA [1, 2]. KU in conjunction with RAD51 positively regulates ssDNARPA [1, 2].
- FANCD2I: level 1 if S_7 = 1 and (S_20 = 1 or S_4 = 1 or S_10 = 1 and S_15 = 1) and not (S_28 = 1); otherwise 0
   inputs: H2AX (activates), USP1 (inhibits), FAcore (activates), DSB (activates), ATR (activates), ATM (activates)
   FAcore in conjunction with either ATM or ATR positively regulates FANCD2I [1, 2, 7, 8, 9]. DSB in conjunction with H2AX positively regulates FANCD2I [1, 7, 8 9]. USP1 negatively regulates FANCD2I [1, 3, 4, 5, 6, 7, 8, 9].
- HRR: level 1 if S_15 = 1 and S_19 = 1 and S_24 = 1 and S_8 = 1 and not (S_13 = 1); otherwise 0
   inputs: DSB (activates), FANCD1N (activates), BRCA1 (activates), RAD51 (activates), CHKREC (inhibits)
   BRCA1 in conjunction with DSB and RAD51 and FANCD1N positively regulates HRR [1, 2, 3, 4, 5]. CHKREC negatively regulates HRR [1].
- FANCD1N: level 1 if S_16 = 1 and S_24 = 1 or S_17 = 1 and S_16 = 1 and not (S_13 = 1); otherwise 0
   inputs: ssDNARPA (activates), FANCD2I (activates), BRCA1 (activates), CHKREC (inhibits)
   ssDNARPA and either BRCA1 or FANCD2I positively regulate FAND1N [1, 2, 3, 4]. CHKREC negatively regulates FANCD1N [1, 2, 3, 4].
- ATR: level 1 if S_4 = 1 and not (S_13 = 1) or S_6 = 1 and not (S_13 = 1) or S_16 = 1 and not (S_13 = 1); otherwise 0
   inputs: ssDNARPA (activates), FANCM (activates), CHKREC (inhibits), ATM (activates)
   ATM positively regulates ATR [1, 2, 3, 4]. FANCM positively regulates ATR [1, 2, 3, 4]. ssDNARPA positively regulates ATR [1, 2, 3, 4]. CHKREC negatively regulates ATR [1].
- MRN: level 1 if S_15 = 1 and S_4 = 1 and not (S_13 = 1 or S_26 = 1 and S_17 = 1 or S_8 = 1); otherwise 0
   inputs: DSB (activates), KU (inhibits), FANCD2I (activates), CHKREC (inhibits), RAD51 (inhibits), ATM (activates)
   ATM in conjunction with DSB positively regulate MRN [1, 2, 3]. CHKRECand RAD51 independently negatively regulate MRN [1]. , FACND2I and KU in conjunction negatively regulate MRN [1].
- CHK1: level 1 if S_11 = 1 and not (S_13 = 1) or S_20 = 1 and not (S_13 = 1) or S_4 = 1 and not (S_13 = 1); otherwise 0
   inputs: DNAPK (activates), ATR (activates), ATM (activates), CHKREC (inhibits)
   ATM positively regulates CHK1 [1, 2, 3]. ATR positively regulates CHK1 [1, 2, 3]. DNAPK positively regulates CHK1 [1, 2, 3]. CHKREC negatively regulates CHK1 [1, 2, 3].
- FAN1: level 1 if S_1 = 1 and S_17 = 1; otherwise 0
   inputs: FANCD2I (activates), MUS81 (activates)
   MUS81 and FANCD2I in conjunction positively regulate FAN1 [1, 2, 3].
- BRCA1: level 1 if S_15 = 1 and (S_27 = 1 or S_20 = 1 or S_4 = 1) and not (S_13 = 1); otherwise 0
   inputs: DSB (activates), CHK2 (activates), ATR (activates), ATM (activates), CHKREC (inhibits)
   DSB in conjunction with either ATM or CHK2 or ATR positively regulates BRCA1 [1, 2, 3, 4, 5]. CHKREC negatively regulates BRCA1 [1].
- FANCJBRCA1: level 1 if S_16 = 1 and (S_20 = 1 or S_4 = 1) or S_9 = 1 and (S_20 = 1 or S_4 = 1); otherwise 0
   inputs: ssDNARPA (activates), ICL (activates), ATR (activates), ATM (activates)
   Either ATM or ATR act in conjunction with either ICL or ssDNARPA to activate FANCJBRCA1 [1, 2, 3].
- KU: level 1 if S_15 = 1 and not (S_17 = 1 or S_21 = 1 or S_13 = 1); otherwise 0
   inputs: DSB (activates), FANCD2I (inhibits), MRN (inhibits), CHKREC (inhibits)
   DSB activates KU, whereas CHREC, FANCD2I, or MRN inhibit KU.
- CHK2: level 1 if S_4 = 1 and not (S_13 = 1) or S_11 = 1 and not (S_13 = 1) or S_20 = 1 and not (S_13 = 1); otherwise 0
   inputs: DNAPK (activates), ATR (activates), CHKREC (inhibits), ATM (activates)
   ATM positively regulates CHK2 [1, 2, 3, 4]. ATR positively regulates CHK2 [1, 2, 3, 4]. DNAPK positively regulates CHK2 [1, 2, 3, 4]. CHKREC negatively regulates CHK2 [1, 2, 3, 4].
- USP1: level 1 if S_14 = 1 and not (S_6 = 1) or S_19 = 1 and S_17 = 1 and not (S_6 = 1); otherwise 0
   inputs: PCNATLS (activates), FANCD2I (activates), FANCM (inhibits), FANCD1N (activates)

This is FA BRCA pathway (SBML model, repository sybila/biodivine-boolean-models).

Publication: PMID 22267503

MOTIVATION: Fanconi anemia (FA) is a chromosomal instability syndrome originated by inherited mutations that impair the Fanconi Anemia/Breast Cancer (FA/BRCA) pathway, which is committed to the repair of DNA interstrand cross-links (ICLs). The disease displays increased spontaneous chromosomal aberrations and hypersensitivity to agents that create DNA interstrand cross-links. In spite of DNA damage, FA/BRCA-deficient cells are able to progress throughout the cell cycle, probably due to the activity of alternative DNA repair pathways, or due to defects in the checkpoints that monitor DNA integrity. RESULTS: We propose a Boolean network model of the FA/BRCA pathway, Checkpoint proteins and some alternative DNA repair pathways. To our knowledge, this is the largest network model incorporating a DNA repair pathway. Our model is able to simulate the ICL repair process mediated by the FA/BRCA pathway, the activation of Checkpoint proteins observed by recurrent DNA damage, as well as the repair of DNA double-strand breaks and DNA adducts. We generated a series of simulations for mutants, some of which have never been reported and thus constitute predictions about the function of the FA/BRCA pathway. Finally, our model suggests alternative DNA repair pathways that become active whenever the FA/BRCA pathway is defective.